Class: enzyme

Ligands:
- Approved drug: acalabrutinib (inhibitor, inhibition; pEC50 6.0; human)
- Approved drug: bosutinib (inhibitor, inhibition; pIC50 8.7; human; PMID 19039322)
- Approved drug: ibrutinib (inhibitor, inhibition; pIC50 7.5; human; PMID 26641137)
- PP1 (inhibitor, inhibition; pIC50 8.2; human; PMID 8557675)
- PP2 (inhibitor, inhibition, family selective; pIC50 8.3; human; PMID 8557675)
- compound 2 [PMID: 15546730] (inhibitor, inhibition; pIC50 9.0; human; PMID 15546730)
- compound 25 [PMID: 31260299] (inhibitor, inhibition; pIC50 6.8; human; PMID 31260299)
- eCF506 (inhibitor, inhibition, family selective; pIC50 8.7; human; PMID 27115835)
- pexmetinib (inhibitor, inhibition; pIC50 7.4; human; PMID 27287719)

Target: FYN proto-oncogene, Src family tyrosine kinase
Family: Src family
Genes: human FYN; mouse Fyn; rat Fyn